tcf21 (ZFIN:ZDB-GENE-051113-88)
GO-CAM causal activity model. Organism: Danio rerio.

Annotated activities:
- tcf21 acts causally upstream of or within artery development [genetic interaction: PMID 26255850]
- tcf21 acts causally upstream of or within branchiomeric skeletal muscle development [mutant phenotype: PMID 26255850]
- tcf21 acts causally upstream of or within skeletal muscle tissue development [genetic interaction: PMID 21347725]